IMP biosynthesis via de novo pathway in Methanococcus maripaludis (strain C5 / ATCC BAA-1333)

Class: Purine metabolism

Sub-pathway: 5-formamido-1-(5-phospho-D-ribosyl)imidazole-4-carboxamide from 5-amino-1-(5-phospho-D-ribosyl)imidazole-4-carboxamide (formate route)
Step 1 of 1: 5-formaminoimidazole-4-carboxamide-1-(beta)-D-ribofuranosyl 5'-monophosphate synthetase, gene purP (MmarC5_0205), UniProt A4FWE6, EC 6.3.4.23
  5-amino-1-(5-phospho-beta-D-ribosyl)imidazole-4-carboxamide + formate + ATP = 5-formamido-1-(5-phospho-D-ribosyl)imidazole-4-carboxamide + ADP + phosphate [RHEA:24836]
  Cofactors: Mg(2+), Mn(2+)
  Function: Catalyzes the ATP- and formate-dependent formylation of 5-aminoimidazole-4-carboxamide-1-beta-d-ribofuranosyl 5'-monophosphate (AICAR) to 5-formaminoimidazole-4-carboxamide-1-beta-d-ribofuranosyl 5'-monophosphate (FAICAR) in the absence of folates.
  Evidence for the pathway: by sequence model

Sub-pathway: IMP from 5-formamido-1-(5-phospho-D-ribosyl)imidazole-4-carboxamide
Step 1 of 1: IMP cyclohydrolase, gene purO (MmarC5_0283), UniProt A4FWM4, EC 3.5.4.10
  IMP + H2O = 5-formamido-1-(5-phospho-D-ribosyl)imidazole-4-carboxamide [RHEA:18445]
  Function: Catalyzes the cyclization of 5-formylamidoimidazole-4-carboxamide ribonucleotide to IMP.
  Evidence for the pathway: by sequence model

Sub-pathway: N(1)-(5-phospho-D-ribosyl)glycinamide from 5-phospho-alpha-D-ribose 1-diphosphate
Step 2 of 2: Phosphoribosylamine--glycine ligase, gene purD (MmarC5_1246), UniProt A4FZB0, EC 6.3.4.13
  5-phospho-beta-D-ribosylamine + glycine + ATP = N(1)-(5-phospho-beta-D-ribosyl)glycinamide + ADP + phosphate + H(+) [RHEA:17453]
  Cofactors: Mg(2+), Mn(2+)
  Evidence for the pathway: by sequence model

Sub-pathway: N(2)-formyl-N(1)-(5-phospho-D-ribosyl)glycinamide from N(1)-(5-phospho-D-ribosyl)glycinamide (formate route)
Step 1 of 1: Formate-dependent phosphoribosylglycinamide formyltransferase, gene purT (MmarC5_1555), UniProt A4G068, EC 6.3.1.21
  N(1)-(5-phospho-beta-D-ribosyl)glycinamide + formate + ATP => N(2)-formyl-N(1)-(5-phospho-beta-D-ribosyl)glycinamide + ADP + phosphate + H(+) [RHEA:24829]
  Function: Involved in the de novo purine biosynthesis. Catalyzes the transfer of formate to 5-phospho-ribosyl-glycinamide (GAR), producing 5-phospho-ribosyl-N-formylglycinamide (FGAR). Formate is provided by PurU via hydrolysis of 10-formyl-tetrahydrofolate.
  Evidence for the pathway: by sequence model

Sub-pathway: 5-amino-1-(5-phospho-D-ribosyl)imidazole from N(2)-formyl-N(1)-(5-phospho-D-ribosyl)glycinamide
Step 1 of 2: Phosphoribosylformylglycinamidine synthase subunit PurQ, gene purQ (MmarC5_1497), UniProt A4G010, EC 6.3.5.3, 3.5.1.2
  N(2)-formyl-N(1)-(5-phospho-beta-D-ribosyl)glycinamide + L-glutamine + ATP + H2O = 2-formamido-N(1)-(5-O-phospho-beta-D-ribosyl)acetamidine + L-glutamate + ADP + phosphate + H(+) [RHEA:17129]
  L-glutamine + H2O = L-glutamate + NH4(+) [RHEA:15889]
  Location: Cytoplasm
  Evidence for the pathway: by sequence model
Step 2 of 2: Phosphoribosylformylglycinamidine cyclo-ligase, gene purM (MmarC5_0337), UniProt A4FWS4, EC 6.3.3.1
  2-formamido-N(1)-(5-O-phospho-beta-D-ribosyl)acetamidine + ATP = 5-amino-1-(5-phospho-beta-D-ribosyl)imidazole + ADP + phosphate + H(+) [RHEA:23032]
  Location: Cytoplasm
  Evidence for the pathway: by sequence model
